UDP-N-acetyl-alpha-D-glucosamine biosynthesis in Sodalis glossinidius (strain morsitans)

Class: Nucleotide-sugar biosynthesis

Sub-pathway: N-acetyl-alpha-D-glucosamine 1-phosphate from alpha-D-glucosamine 6-phosphate (route II)
Step 2 of 2: Bifunctional protein GlmU, gene glmU (SG2416), UniProt Q2NQ84, EC 2.7.7.23, 2.3.1.157
  alpha-D-glucosamine 1-phosphate + acetyl-CoA = N-acetyl-alpha-D-glucosamine 1-phosphate + CoA + H(+) [RHEA:13725]
  N-acetyl-alpha-D-glucosamine 1-phosphate + UTP + H(+) = UDP-N-acetyl-alpha-D-glucosamine + diphosphate [RHEA:13509]
  Cofactors: Mg(2+)
  Location: Cytoplasm
  Evidence for the pathway: by sequence model

Sub-pathway: UDP-N-acetyl-alpha-D-glucosamine from N-acetyl-alpha-D-glucosamine 1-phosphate
Step 1 of 1: Bifunctional protein GlmU, gene glmU (SG2416), UniProt Q2NQ84, EC 2.7.7.23, 2.3.1.157
  alpha-D-glucosamine 1-phosphate + acetyl-CoA = N-acetyl-alpha-D-glucosamine 1-phosphate + CoA + H(+) [RHEA:13725]
  N-acetyl-alpha-D-glucosamine 1-phosphate + UTP + H(+) = UDP-N-acetyl-alpha-D-glucosamine + diphosphate [RHEA:13509]
  Cofactors: Mg(2+)
  Location: Cytoplasm
  Function: Catalyzes the last two sequential reactions in the de novo biosynthetic pathway for UDP-N-acetylglucosamine (UDP-GlcNAc). The C-terminal domain catalyzes the transfer of acetyl group from acetyl coenzyme A to glucosamine-1-phosphate (GlcN-1-P) to produce N-acetylglucosamine-1-phosphate (GlcNAc-1-P), which is converted into UDP-GlcNAc by the transfer of uridine 5-monophosphate (from uridine 5-triphosphate), a reaction catalyzed by the N-terminal domain.
  Evidence for the pathway: by sequence model
